Chorismate biosynthesis in Vibrio parahaemolyticus serotype O3:K6 (strain RIMD 2210633)

Class: Metabolic intermediate biosynthesis

Sub-pathway: chorismate from D-erythrose 4-phosphate and phosphoenolpyruvate
Step 2 of 7: 3-dehydroquinate synthase, gene aroB (VP2744), UniProt Q87L68, EC 4.2.3.4
  7-phospho-2-dehydro-3-deoxy-D-arabino-heptonate = 3-dehydroquinate + phosphate [RHEA:21968]
  Cofactors: NAD(+), Co(2+), Zn(2+)
  Location: Cytoplasm
  Evidence for the pathway: by sequence model
Step 3 of 7: 3-dehydroquinate dehydratase, gene aroQ (VP2879), UniProt Q87KU6, EC 4.2.1.10
  3-dehydroquinate = 3-dehydroshikimate + H2O [RHEA:21096]
  Evidence for the pathway: by sequence model
Step 4 of 7: Shikimate dehydrogenase (NADP(+)), gene aroE (VP3033), UniProt Q87KE4, EC 1.1.1.25
  shikimate + NADP(+) = 3-dehydroshikimate + NADPH + H(+) [RHEA:17737]
  Function: Involved in the biosynthesis of the chorismate, which leads to the biosynthesis of aromatic amino acids. Catalyzes the reversible NADPH linked reduction of 3-dehydroshikimate (DHSA) to yield shikimate (SA).
  Evidence for the pathway: by sequence model
Step 5 of 7: Shikimate kinase, gene aroK (VP2745), UniProt Q87L67, EC 2.7.1.71
  shikimate + ATP = 3-phosphoshikimate + ADP + H(+) [RHEA:13121]
  Cofactors: Mg(2+)
  Location: Cytoplasm
  Evidence for the pathway: by sequence model
Step 6 of 7: 3-phosphoshikimate 1-carboxyvinyltransferase, gene aroA (VP1020), UniProt Q87QX9, EC 2.5.1.19
  3-phosphoshikimate + phosphoenolpyruvate => 5-O-(1-carboxyvinyl)-3-phosphoshikimate + phosphate [RHEA:21256]
  Location: Cytoplasm
  Function: Catalyzes the transfer of the enolpyruvyl moiety of phosphoenolpyruvate (PEP) to the 5-hydroxyl of shikimate-3-phosphate (S3P) to produce enolpyruvyl shikimate-3-phosphate and inorganic phosphate.
  Evidence for the pathway: by sequence model
Step 7 of 7: Chorismate synthase, gene aroC (VP2202), UniProt Q87MM9, EC 4.2.3.5
  5-O-(1-carboxyvinyl)-3-phosphoshikimate = chorismate + phosphate [RHEA:21020]
  Cofactors: FMNH2
  Function: Catalyzes the anti-1,4-elimination of the C-3 phosphate and the C-6 proR hydrogen from 5-enolpyruvylshikimate-3-phosphate (EPSP) to yield chorismate, which is the branch point compound that serves as the starting substrate for the three terminal pathways of aromatic amino acid biosynthesis. This reaction introduces a second double bond into the aromatic ring system.
  Evidence for the pathway: by sequence model
